EC 2.8.2.27: quercetin-3-sulfate 4'-sulfotransferase (BRENDA)
KEGG pathways: Flavone and flavonol biosynthesis
MetaCyc pathways: quercetin sulfate biosynthesis

Varin, L. Enzymatic synthesis of sulphated flavonois in Flaveria spp. (1988), Bull. Liaison-Groupe Polyphenols, 14, 248-257.
Organisms: Flaveria chlorifolia
Natural substrates and products: 3'-phosphoadenylylsulfate + quercetin 3-sulfate -> quercetin 3,4'-disulfate + adenosine 3',5'-bisphosphate; involved in biosynthesis of polysulfated flavonoids
Substrates and products: 3'-phosphoadenylylsulfate + isorhamnetin 3-sulfate -> isorhamnetin 3,4'-disulfate + adenosine 3',5'-bisphosphate; 3'-phosphoadenylylsulfate + kaempferol 3-sulfate -> kaempferol 3,4'-disulfate + adenosine 3',5'-bisphosphate; tamarixetin 3-sulfate, flavonol aglycones, or adenosine 5'-phosphosulfate are no substrates
KM: 0.00036 mM for quercetin 3-sulfate; 0.00038 mM for 3'-phosphoadenylylsulfate
Specific activity: 0.002 µmol/min/mg
Source tissue: seed
pH optimum: 7.5
Purification: partial

Varin, L.; Ibrahim, R.K. Partial purification and characterization of three flavonol-specific sulfotransferases from Flaveria chloraefolia (1989), Plant Physiol., 90, 977-981.
Organisms: Flaveria chlorifolia
Natural substrates and products: 3'-phosphoadenylylsulfate + quercetin 3-sulfate -> quercetin 3,4'-disulfate + adenosine 3',5'-bisphosphate
Substrates and products: 3'-phosphoadenylylsulfate + isorhamnetin 3-sulfate -> isorhamnetin 3,4'-disulfate + adenosine 3',5'-bisphosphate (38% of activity compared to quercetin 3-sulfate); 3'-phosphoadenylylsulfate + kaempferol 3-sulfate -> kaempferol 3,4'-disulfate + adenosine 3',5'-bisphosphate (45% of activity compared to quercetin 3-sulfate); 3'-phosphoadenylylsulfate + patuletin 3-sulfate -> patuletin 3,4'-disulfate + adenosine 3',5'-bisphosphate (12% of activity compared to quercetin 3-sulfate); tamarixetin 3-sulfate, flavonol aglycones, or adenosine 5'-phosphosulfate are no substrates
Metals and ions: no requirement for divalent cations
Inhibitors (-): EDTA up to 10 mM, SH-group reagents, e.g. p-chloromercuribenzoate, iodoacetate, iodoacetamide, all at 1 and 10 mM, are not inhibitory; phosphate buffer (complete inhibition)
KM: 0.00036 mM for quercetin 3-sulfate (30°C, pH 7.5); 0.00038 mM for 3'-phosphoadenylylsulfate (30°C, pH 7.5)
Specific activity: 0.002 µmol/min/mg (30°C, pH 7.5)
Molecular weight: 35000 Da (gel filtration)
pH optimum: 7.5
Temperature optimum: 30 °C (assay at)
Storage: -20°C, bovine serum albumin up to 1 mg/ml, half-life of 3 days; 4°C, half-life of 24 h

Varin, L.; DeLuca, V.; Ibrahim, R.K.; Brisson, N. Molecular characterization of two plant flavonol sulfotransferases (1992), Proc. Natl. Acad. Sci. USA, 89, 1286-1290.
Organisms: Flaveria chlorifolia
Natural substrates and products: 3'-phosphoadenylylsulfate + quercetin 3-sulfate -> quercetin 3,4'-disulfate + adenosine 3',5'-bisphosphate
Substrates and products: 3'-phosphoadenylylsulfate + isorhamnetin 3-sulfate -> isorhamnetin 3,4'-disulfate + adenosine 3',5'-bisphosphate (38% of activity compared to quercetin 3-sulfate); 3'-phosphoadenylylsulfate + kaempferol 3-sulfate -> kaempferol 3,4'-disulfate + adenosine 3',5'-bisphosphate (45% of activity compared to quercetin 3-sulfate); tamarixetin 3-sulfate, flavonol aglycones, or adenosine 5'-phosphosulfate are no substrates
Source tissue: shoot tip
Purification: partial

Varin, L.; Marsolais, F.; Brisson, N. Chimeric flavonol sulfotransferases define a domain responsible for substrate and position specificities (1995), J. Biol. Chem., 270, 12498-12502.
Organisms: Flaveria chlorifolia
Variants: construction of chimeric enzymes with EC2.8.2.25 in order to define domains responsible for substrate binding and position